# Tienilic acid
KEGG compound C11702
Also called: Ticrynafen

[Properties]
  Formula: C13H8Cl2O4S
  Exact mass: 329.9520
  Mol weight: 331.17

[Comment]
  Same as: D02386

[Cross-references]
  CAS: 40180-04-9
  PubChem: 13867
  ChEBI: 9590
  NIKKAJI: J16.869F
